Organism: Bacillus subtilis (strain 168)

Member: Polyisoprenyl-teichoic acid--peptidoglycan teichoic acid transferase TagT, gene tagT (BSU35840), UniProt Q7WY78, EC 2.7.8.-
  Location: Cell membrane; Single-pass type II membrane protein
  Function: May catalyze the final step in cell wall teichoic acid biosynthesis, the transfer of the anionic cell wall polymers (APs) from their lipid-linked precursor to the cell wall peptidoglycan (PG).
  Evidence for the pathway: experimental (PMID:21964069)
Member: Polyisoprenyl-teichoic acid--peptidoglycan teichoic acid transferase TagU, gene tagU (BSU35650), UniProt Q02115, EC 2.7.8.-
  Location: Cell membrane; Single-pass type II membrane protein. Membrane raft; Single-pass type II membrane protein
  Function: May catalyze the final step in cell wall teichoic acid biosynthesis, the transfer of the anionic cell wall polymers (APs) from their lipid-linked precursor to the cell wall peptidoglycan (PG).
  Evidence for the pathway: experimental (PMID:21964069)
Member: Polyisoprenyl-teichoic acid--peptidoglycan teichoic acid transferase TagV, gene tagV (BSU35520), UniProt P96499, EC 2.7.8.-
  Location: Cell membrane; Single-pass type II membrane protein
  Function: May catalyze the final step in cell wall teichoic acid biosynthesis, the transfer of the anionic cell wall polymers (APs) from their lipid-linked precursor to the cell wall peptidoglycan (PG).
  Evidence for the pathway: experimental (PMID:21964069)

Pathway: Cell wall biogenesis in Bacillus subtilis (strain 168).
